cdk5r1a (ZFIN:ZDB-GENE-080723-17)
Organism: Danio rerio
Type: Gene Ontology causal activity model

Annotated activities:
- cdk5r1a acts causally upstream of or within intrahepatic bile duct development [mutant phenotype: PMID 28720653]